Ntsr2 (MGI:MGI:108018)
GO-CAM causal activity model. Organism: Mus musculus.

Annotated activities:
- Ntsr2 has G protein-coupled neurotensin receptor activity [PMID 8795617]
- Ntsr2 acts causally upstream of or within phospholipase C-activating G protein-coupled receptor signaling pathway [PMID 8795617]
- Ntsr2 acts causally upstream of or within regulation of membrane potential [PMID 8795617]
Other statements:
- Ntsr2 (located in membrane) [PMID 8795617]